NDUFA12: pathway-derived functional interactions
Reactome functional interaction network. Organism: Homo sapiens.

NDUFA12 is acted on by [activation] COQ10A, COQ10B.
NDUFA12 is functionally linked, without direction, to [same complex, shared input] ACAD9, COA1, ECSIT, MT-ND1, MT-ND2, MT-ND3, MT-ND4, MT-ND5, MT-ND6, NDUFA1, NDUFA10, NDUFA11, NDUFA13, NDUFA2, NDUFA3, NDUFA5, NDUFA6, NDUFA7, NDUFA8, NDUFA9, NDUFAB1, NDUFAF1, NDUFAF2, NDUFAF3, NDUFAF4, NDUFAF5, NDUFAF6, NDUFAF7, NDUFB1, NDUFB10, NDUFB11, NDUFB2, NDUFB3, NDUFB4, NDUFB5, NDUFB6, NDUFB7, NDUFB8, NDUFB9, NDUFC1, NDUFC2, NDUFS1, NDUFS2, NDUFS3, NDUFS4, NDUFS5, NDUFS6, NDUFS7, NDUFS8, NDUFV1, NDUFV2, NDUFV3, TIMMDC1, TMEM126B, TMEM186.